Pathway figure: Proposed model linking the miR‐574‐5p locus to the biology of goat mammary epithelial cells (GMECs)
Paper: circ‐016910 sponges miR‐574‐5p to regulate cell physiology and milk synthesis via MAPK and PI3K/AKT–mTOR pathways in GMECs. Yuhan Liu, et al. J Cell Physiol. 2020 May;235(5):4198-4216. PMC7028128, F8
Automatic matches of the figure's words to Homo sapiens gene names (unchecked): EGF, CDC42, MAP2, MAP2K1, AKT3, MAP7, MAP2K4, MTOR, BAX, JUN, RPS6, EIF4B, CCND1, BAD, EGFR
Automatic matches of the figure's words to Mus musculus gene names (unchecked): Egf, Cdc42, ras, Sh3, Sh2, Map2, Map2k1, Akt3, Map7, Map2k4, Mtor, Bax, Jun, Rps6, Eif4b, Ccnd1, Bad, Egfr

Caption: A proposed model linking the miR‐574‐5p locus to the biology of goat mammary epithelial cells (GMECs). miR‐574‐5p promotes cell apoptosis, reduces cell proliferation and milk synthesis in GMECs. miR‐574‐5p targets mitogen‐activated protein kinase kinase kinase 9 (MAP3K9) and AKT3 directly and MAP3K9 stimulates different signal pathways. MAP3K9 actives JNK‐c‐Jun‐cyclin D1 pathway resulting in enhanced cell proliferation, JNK/ERK‐Bcl‐2/Bax pathway and ERK‐RSK1‐Bad pathway accompanied by weakening cell apoptosis. phosphoinositide 3 kinase/protein kinase B–mammalian target of rapamycin pathway is also stimulated by MAP3K9, further accelerates milk synthesis. Meanwhile, circ‐016910 acts as a sponge for miR‐574‐5p and shows a circRNA–miRNA–mRNA network to undertake biological effects
